MNXR165187: reaction in the MetaNetX namespace

Reaction: digitoxin + H(+) + acetate = 3'''-O-acetyldigitoxin + H2O
Mass and charge balanced.
EC numbers: 3.5.1.M13

The same reaction in each source database:
- MetaCyc RXN-20979: alpha-acetyldigitoxin + H2O => digitoxin + acetate + H+
